Pathway figure: Alcohol and the toxic effects in vivo leading to developmental defects
Paper: Nutrition Implications for Fetal Alcohol Spectrum Disorder. Jennifer K. Young, et al. Adv Nutr. 2014 Nov;5(6):675-692. PMC4224205, FIGURE 2
Text mining of the figure suggests these Homo sapiens genes: ALDH1A3, ADH5, ALDH1A1, ALDH2, ADH1B, ALDH3A1, ALDH9A1, ADHFE1, ADH1A, CYP2E1, ADH4, ADH6, ALDH1A2, ALDH3A2, ALDH7A1, ADH7, HMOX2, ADH1C, ALDH5A1, ALDH3B1

Caption: Metabolic pathway of alcohol and the toxic effects in vivo leading to developmental defects. Maternal alcohol intake produces direct and indirect consequences on fetal development. ADH, alcohol dehydrogenase; ALDH, acetaldehyde dehydrogenase; CYP2E1, cytochrome P450 2E1 (microsomal ethanol oxidizing system); ER, endoplasmic reticulum; FASD, fetal alcohol spectrum disorder; ROS, reactive oxygen species, TCA, tricarboxylic acid.
